polyhydroxydecanoate biosynthesis

Organisms with evidence: Homo sapiens, Ectopseudomonas oleovorans, Candida albicans SC5314, Saccharomyces cerevisiae
Source: MetaCyc
The source copy stores no step order; order and directions below are inferred from shared metabolites.

Reactions in order:
1. a (3R)-3-hydroxydecanoyl-[acp] + coenzyme A => (3R)-hydroxydecanoyl-CoA + a soluble [acyl-carrier protein] (EC 2.4.1.-; RXN-11797)
   enzyme: (R)-3-hydroxydecanoyl-CoA synthase, gene not recorded
2. (3R)-hydroxydecanoyl-CoA + a poly[(R)-3-hydroxydecanoate] => a poly[(R)-3-hydroxydecanoate] + coenzyme A (EC 2.3.1.304; RXN-11796)
   enzyme: poly[R)-3-hydroxydecanoate polymerase, encoded by phaC1 (Q8KQ23), phaC2 (Q8KQ21)
3. a 2,3,4-saturated (3R)-3-hydroxyacyl-CoA <=> a (2E)-2-enoyl-CoA + H2O (EC 4.2.1.119; RXN-7699)
   enzyme: enoyl-CoA hydratase [Homo sapiens], encoded by HSD17B4 (P51659); located in peroxisome
   enzyme: D-3-hydroxyacyl-CoA hydro-lyase, gene not recorded
   enzyme: (R)-specific enoyl-CoA hydratase [Pseudomonas oleovorans], encoded by phaJ1 (Q8KY19)
   enzyme: D-specific enoyl-CoA hydratase [Candida albicans SC5314], encoded by FOX2 (A0A1D8PJ13); located in peroxisome
   enzyme: trans-2-enoyl-CoA hydratase 2 [Saccharomyces cerevisiae], encoded by FOX2 (YKR009C)

Genes (5): phaC1, phaC2, HSD17B4, phaJ1, FOX2

Identifier: PWY-6657
Synonyms: medium chain length polyhydroxyalkanoate biosynthesis
Pathway class: Storage Compound Biosynthesis
Expected taxonomic range: Archaea; Bacteria
Key reactions: poly[R)-3-hydroxydecanoate polymerase
